MNXR185616: reaction in the MetaNetX namespace

Reaction: diphosphate + O-[S-2,3-dihydroxybenzoylpantetheine-4'-phosphoryl]-L-serine residue + AMP = ATP + 2,3-dihydroxybenzoate + ACP
Not balanced or not checked.
Compounds:
- diphosphate (MNXM11; chebi:33019), HO7P2, charge -3, SMILES [H]OP(=O)([O-])OP(=O)([O-])[O-]
- O-[S-2,3-dihydroxybenzoylpantetheine-4'-phosphoryl]-L-serine residue (MNXM163537; chebi:90610), C21H29N3O11PS*2, charge -1, SMILES [*]N[C@@H](COP(=O)([O-])OCC(C)(C)[C@@H](O)C(=O)NCCC(=O)NCCSC(=O)C1=C(O)C(O)=CC=C1)C([*])=O
- AMP (MNXM728294; chebi:456215), C10H12N5O7P, charge -2, SMILES NC1=NC=NC2=C1N=CN2[C@@H]1O[C@H](COP(=O)([O-])[O-])[C@@H](O)[C@H]1O
- ATP (MNXM3; chebi:30616), C10H12N5O13P3, charge -4, SMILES NC1=NC=NC2=C1N=CN2[C@@H]1O[C@H](COP(=O)([O-])OP(=O)([O-])OP(=O)([O-])[O-])[C@@H](O)[C@H]1O
- 2,3-dihydroxybenzoate (MNXM455; chebi:36654), C7H5O4, charge -1, SMILES O=C([O-])C1=C(O)C(O)=CC=C1
- ACP (MNXM740696; seedM:cpd11493)
EC numbers: 6.2.1.ac

The same reaction in each source database:
- ModelSEED rxn44241: ATP + 2,3-Dihydroxybenzoate + ACP = PPi + AMP + 2,3-dihydroxybenzoate-VibB
